Inositol 3,4-bisphosphate 4-phosphatase
Organism: Homo sapiens
Source: UniProt family, family

Members (2):
INPP4A, INPP4B